SNR36 (SGD:S000007300)
GO-CAM causal activity model. Organism: Saccharomyces cerevisiae S288C.

Annotated activities:
- SNR36 acts in rRNA pseudouridine synthesis [mutant phenotype: PMID 9182768]
- SNR36 has rRNA pseudouridylation guide activity [mutant phenotype: PMID 9182768]
Other statements:
- SNR36 (located in nucleolus) [curator inference: PMID 9182768]
- SNR36 (part of box H/ACA snoRNP complex) [physical interaction: PMID 15923376]